Automatic matches of the figure's words to Homo sapiens gene names (unchecked): TRHDE, HK3, ACACA, MAP2K4, ALDH3A1, ALDH1A1, ALDH3A2, ACACB, ALDH5A1, ALDH1A2, CDKN2A, ALDH7A1, ARF3, ARF6, ARR3, ARF1, BIN2, ETF1, HBS1L, ALDH9A1, NXPH4, RP9, GPSM2, ALDH3B1, MOAP1, BAK1, ALDH1A3, ALDH2

Caption: DEGs in kernels at the 5DAP stage involved in plant hormone signaling pathways. a DEGs involved in the auxin signaling pathway. b DEGs involved in the ethylene signaling pathway. c DEGs involved in the BR signaling pathway. d DEGs involved in the cytokine signaling pathway. All the plants were grown and treated as described in Fig. . The kernel on the upper ear from drought stress and control plants was collected for RNA sequencing. The absolute values of log2 (drought/control) ≥1 and FDR < 0.001 were used as the criteria for DEGs. The color of the box represents up (red) and down (green)-regulated genes (drought/normal), and the value in the box is the log2 (drought/control) of the genes in the kernel at the 5DAP stage. Schematic of the pathways modified according to the KEGG
Paper: Effects of maize organ-specific drought stress response on yields from transcriptome analysis. Baomei Wang, et al. BMC Plant Biol. 2019;19:335. PMC6676540, F5
Pathway figure: DEGs in kernels at the 5DAP stage involved in plant hormone signaling pathways
